MNXR160073: O-antigen group O:62 polymerase yielding a long O antigen chain length (25 repeat units)

Reaction: Periplasmic O antigen group O:62 polysaccharide with a long chain length (25 repeat units) + 24 undecaprenyl diphosphate = 25 Periplasmic O antigen group O:62 repeat unit on undecaprenyl diphosphate carrier
Not balanced or not checked.
Compounds:
- Periplasmic O antigen group O:62 polysaccharide with a long chain length (25 repeat units) (MNXM1092392; biggM:OA62__L)
- undecaprenyl diphosphate (MNXM1364680; chebi:53042), C55H92O7P2, charge 0, SMILES CC(C)=CCCC(C)=CCCC(C)=CCCC(C)=CCCC(C)=CCCC(C)=CCCC(C)=CCCC(C)=CCCC(C)=CCCC(C)=CCCC(C)=CCOP(=O)(O)OP(=O)(O)O
- Periplasmic O antigen group O:62 repeat unit on undecaprenyl diphosphate carrier (MNXM1094378; biggM:udcdpglcnac_a1_3_rmn_a1_2_rmn_a1_3_rmn_a1_2_galnacan)

The same reaction in each source database:
- BiGG OA62PL (O-antigen group O:62 polymerase yielding a long O antigen chain length (25 repeat units)): 24 Undecaprenyl diphosphate + Periplasmic O antigen group O:62 polysaccharide with a long chain length (25 repeat units) = 25 Periplasmic O antigen group O:62 repeat unit on undecaprenyl diphosphate carrier
